Organism: Alteromonas mediterranea (strain DSM 17117 / CIP 110805 / LMG 28347 / Deep ecotype)

Sub-pathway: CoA from (R)-pantothenate
Step 4 of 5: Phosphopantetheine adenylyltransferase, gene coaD (MADE_1000285), UniProt B4S2C7, EC 2.7.7.3
  (R)-4'-phosphopantetheine + ATP + H(+) = 3'-dephospho-CoA + diphosphate [RHEA:19801]
  Cofactors: Mg(2+)
  Location: Cytoplasm
  Evidence for the pathway: by sequence model

Pathway: coenzyme A biosynthesis (cofactor biosynthesis) in Alteromonas mediterranea (strain DSM 17117 / CIP 110805 / LMG 28347 / Deep ecotype).
